Pathway: tetrahydrofolate interconversion
Organism: Bordetella avium (strain 197N)

Class: One-carbon metabolism

Member: Bifunctional protein FolD, gene folD (BAV1660), UniProt Q2L1G0, EC 1.5.1.5, 3.5.4.9
  (6R)-5,10-methylene-5,6,7,8-tetrahydrofolate + NADP(+) = (6R)-5,10-methenyltetrahydrofolate + NADPH [RHEA:22812]
  (6R)-5,10-methenyltetrahydrofolate + H2O = (6R)-10-formyltetrahydrofolate + H(+) [RHEA:23700]
  Function: Catalyzes the oxidation of 5,10-methylenetetrahydrofolate to 5,10-methenyltetrahydrofolate and then the hydrolysis of 5,10-methenyltetrahydrofolate to 10-formyltetrahydrofolate.
  Evidence for the pathway: by sequence model
Member: Serine hydroxymethyltransferase, gene glyA (BAV2961), UniProt Q2KV15, EC 2.1.2.1
  (6R)-5,10-methylene-5,6,7,8-tetrahydrofolate + glycine + H2O = (6S)-5,6,7,8-tetrahydrofolate + L-serine [RHEA:15481]
  Cofactors: pyridoxal 5'-phosphate
  Location: Cytoplasm
  Evidence for the pathway: by sequence model
